Regulon: CcpN regulon
Species: Streptococcus gordonii str. Challis substr. CH1
Database: RegPrecise 3
Biological process: Gluconeogenesis
Regulator family: CcpN
Regulator locus tag: SGO_0811
Regulog: CcpN - Streptococcaceae
Regulator type: Transcription factor
Regulation mode: repressor
Size: 4 genes in 2 operons
Method: comparative genomics reconstruction; positions are relative to the first gene's start codon

Regulated operons:
Operon ppdK
  Site: TTTTAATATAACACATATTAA at -39 (score 5.7)
  ppdK (SGO_0810): Pyruvate phosphate dikinase (EC 2.7.9.1)
Operon yqfL-ccpN-fbp
  Site: TTAATATGTGTTATATTAAAA at -216 (score 5.7)
  yqfL (SGO_0811): Predicted phosphotransferase
  ccpN (SGO_0812): Gluconeogenesis transcriptional regulator CcpN, CcpN family
  fbp (SGO_0813): Fructose-1,6-bisphosphatase, Bacillus type (EC 3.1.3.11)
